Cerebrotendinous Xanthomatosis: Molecular Pathogenesis, Clinical Spectrum, Diagnosis, and Disease-Modifying Treatments
Cerebrotendinous Xanthomatosis: Molecular Pathogenesis, Clinical Spectrum, Diagnosis, and Disease-Modifying Treatments. Shingo Koyama, et al. J Atheroscler Thromb. 2021 Sep 1;28(9):905-925. PMC8532057, F1

In CTX, mutations in the CYP27A1 gene lead to sterol 27-hydroxylase deficiency, resulting in reduced production of chenodeoxycholic acid and upregulation of the rate-limiting enzyme in the bile acid synthesis pathway, cholesterol 7α-hydroxylase. Increased levels of serum cholestanol and urinary bile alcohols are biological markers in CTX. HMG-CoA: 3-hydroxy-3-methylglutaryl-CoA.
